Organism: Homo sapiens
Source: CollecTRI
Content: signed transcription factor to target gene interactions collected from curated and text-mined resources

Activated targets (1):
- SREBF1 (sterol regulatory element binding transcription factor 1): ExTRI, NTNU curated; PMID 19682428

Repressed targets (6):
- APOC3 (apolipoprotein C3): GEREDB, NTNU curated; PMID 17892483, 17996965
- CYP7A1 (cytochrome P450 family 7 subfamily A member 1): ExTRI, NTNU curated (sign from the factor's usual mode); PMID 17660447
- MYCN (MYCN proto-oncogene, bHLH transcription factor): ExTRI, NTNU curated; PMID 9121434
- NR1D1 (nuclear receptor subfamily 1 group D member 1): ExTRI, NTNU curated; PMID 19682428, 9482666
- AFP (alpha fetoprotein): ExTRI, NTNU curated; PMID 11058961
- BMAL1 (basic helix-loop-helix ARNT like 1): SIGNOR; PMID 24577401

Transcription factor: NR1D2 (nuclear receptor subfamily 1 group D member 2)
